SH2D5 (SH2 domain containing 5)
Signalling relations curated in SPIKE. Organism: Homo sapiens.

Interacts with: ERBB2 [PMID 16273093]